A KEGG module

Reaction steps:
(1) Octanoyl-[acp] => [Lipoyl-carrier protein E2]-N6-octanoyl-L-lysine. Octanoyl-[acp] + Lipoyl-carrier protein E2 <=> [Lipoyl-carrier protein E2]-N6-octanoyl-L-lysine + Acyl-carrier protein (R12427, EC 2.3.1.181); catalysed by lipoyl(octanoyl) transferase (lipB, K03801). Genes: human LIPT2; Arabidopsis AT1G47578, AT4G31050; E. coli lipB.
(2) [Lipoyl-carrier protein E2]-N6-octanoyl-L-lysine => Enzyme N6-(dihydrolipoyl)lysine. [Lipoyl-carrier protein E2]-N6-octanoyl-L-lysine + [Fe-S] cluster scaffold protein carrying a [4Fe-4S]2+ cluster + 2 S-Adenosyl-L-methionine + 2 Reduced [2Fe-2S] ferredoxin + 8 H+ <=> Enzyme N6-(dihydrolipoyl)lysine + [Fe-S] cluster scaffold protein + 2 Hydrogen sulfide + 4 Fe2+ + 2 L-Methionine + 2 5'-Deoxyadenosine + 2 Oxidized [2Fe-2S] ferredoxin (R12423, EC 2.8.1.8); catalysed by lipoyl synthase (lipA, LIAS, K03644). Genes: human LIAS; budding yeast LIP5; Arabidopsis LIP1, AT5G08415; E. coli lipA.
(3) From the substrate of step 1: Octanoyl-[acp] => [Glycine cleavage system H]-N6-octanoyl-L-lysine. Octanoyl-[acp] + Glycine cleavage system H <=> [Glycine cleavage system H]-N6-octanoyl-L-lysine + Acyl-carrier protein (R12428, EC 2.3.1.181); catalysed by lipoyl(octanoyl) transferase (lipB, K03801). Genes: human LIPT2; Arabidopsis AT1G47578, AT4G31050; E. coli lipB.
(4) [Glycine cleavage system H]-N6-octanoyl-L-lysine => Dihydrolipoylprotein. [Glycine cleavage system H]-N6-octanoyl-L-lysine + [Fe-S] cluster scaffold protein carrying a [4Fe-4S]2+ cluster + 2 S-Adenosyl-L-methionine + 2 Reduced [2Fe-2S] ferredoxin + 8 H+ <=> Dihydrolipoylprotein + [Fe-S] cluster scaffold protein + 2 Hydrogen sulfide + 4 Fe2+ + 2 L-Methionine + 2 5'-Deoxyadenosine + 2 Oxidized [2Fe-2S] ferredoxin (R12424, EC 2.8.1.8); catalysed by lipoyl synthase (lipA, LIAS, K03644). Genes: human LIAS; budding yeast LIP5; Arabidopsis LIP1, AT5G08415; E. coli lipA.

Required orthologs, block by block:
(1) lipoyl(octanoyl) transferase (lipB, K03801)
(2) lipoyl synthase (lipA, LIAS, K03644)

Logical definition:
K03801 K03644

Organisms with the complete set:
  7254 genomes: Bacteria 6917, Plants 176, Other 126, Protists 23, Archaea 12
  Including Arabidopsis thaliana (thale cress), Escherichia coli K-12 MG1655

Name of this module: Lipoic acid biosynthesis, plants and bacteria, octanoyl-ACP => dihydrolipoyl-E2/H
KEGG module M00881
Class: Pathway modules > Metabolism of cofactors and vitamins > Cofactor and vitamin metabolism

Pathways:
  Lipoic acid metabolism (map00785)
  Metabolic pathways (map01100)
  Biosynthesis of cofactors (map01240)

References:
  Cronan JE. Assembly of Lipoic Acid on Its Cognate Enzymes: an Extraordinary and Essential Biosynthetic Pathway. Microbiol Mol Biol Rev 80:429-50 (2016) doi:10.1128/MMBR.00073-15
